MNXR203709: reaction in the MetaNetX namespace

Reaction: S-adenosyl-L-homocysteine + N(2)-methylguanosine in U6 snRNA = S-adenosyl-L-methionine + guanosine in U6 snRNA
Not balanced or not checked.
Compounds:
- S-adenosyl-L-homocysteine (MNXM1102167; chebi:57856), C14H20N6O5S, charge 0, SMILES NC1=NC=NC2=C1N=CN2[C@@H]1O[C@H](CSCC[C@H]([NH3+])C(=O)[O-])[C@@H](O)[C@H]1O
- N(2)-methylguanosine in U6 snRNA (MNXM1563532; rheaG:20129)
- S-adenosyl-L-methionine (MNXM1363767; chebi:59789), C15H23N6O5S, charge 1, SMILES C[S+](CC[C@H]([NH3+])C(=O)[O-])C[C@H]1O[C@@H](N2C=NC3=C2N=CN=C3N)[C@H](O)[C@@H]1O
- guanosine in U6 snRNA (MNXM1563531; rheaG:20128)

The same reaction in each source database:
- Rhea 83423: guanosine in U6 snRNA + S-adenosyl-L-methionine = N(2)-methylguanosine in U6 snRNA + S-adenosyl-L-homocysteine + H(+)
